rock1 (ZFIN:ZDB-GENE-100712-2)
GO-CAM causal activity model. Organism: Danio rerio.

Annotated activities:
- rock1 acts causally upstream of or within regulation of cytoskeleton organization [PMID 23213468]